Relations of Homo sapiens LRRN1 in Comparative Toxicogenomics Database, through Pathway Commons
This database curates links between chemicals and genes. Its gene-to-gene pairs are inferred by rule, often only because both genes are linked to the same chemical, so the cited papers may not show a direct effect.

LRRN1 has its expression controlled by NOG [PMID 27188386]; TGFB1 [PMID 30165855].
LRRN1 is affected by 17beta-estradiol [PMID 20660070, 30165855]; 4,4'-sulfonyldiphenol [PMID 30616060]; Arsenic [PMID 25304211]; S-(1,2-dichlorovinyl)-L-cysteine [PMID 35811015]; all-trans-retinoic acid [PMID 23724009, 23774253]; arsenite(3-) [PMID 23974009]; benzo[a]pyrene [PMID 27901495]; bisphenol A [PMID 31601247]; calcitriol [PMID 21592394]; dorsomorphin [PMID 27188386]; lead(0) [PMID 28903495]; lipopolysaccharide [PMID 35811015]; nickel atom [PMID 25583101]; perfluorononanoic acid [PMID 25812627]; perfluorooctanoic acid [PMID 25812627]; progesterone [PMID 20660070]; testosterone [PMID 21592394]; trichostatin A [PMID 15901671, 24935251, 26272509, 27188386]; triclosan [PMID 30510588]; valproic acid [PMID 15901671, 21427059, 23179753, 23774253, 24383497, 27188386 and 1 more].